Alas2 (MGI:MGI:87990)
Organism: Mus musculus
Type: Gene Ontology causal activity model

Annotated activities:
- Alas2 has 5-aminolevulinate synthase activity [GO_REF:0000008]
- Alas2 acts causally upstream of or within intracellular iron ion homeostasis [PMID 10562540]
Other statements:
- Alas2 (located in mitochondrion (part of brain)) [PMID 14651853]
- Alas2 (located in mitochondrion (part of heart)) [PMID 14651853]
- Alas2 (located in mitochondrion (part of liver)) [PMID 14651853]
- Alas2 (located in mitochondrion (part of metanephros)) [PMID 14651853]
- Alas2 (located in mitochondrion) [GO_REF:0000008]